Pathway: Death Receptor Signaling
Organism: Homo sapiens
SIGNOR pathway: SIGNOR-DRView

The Death receptor (DR) signaling promotes apoptosis but, depending on the cellular context, it can also promote either prosurviaval and proinflammatory signaling pathways. There are six Tumor necrosis factor receptor (TNFR) family DR identified in human to date: Fas/CD-95, TNFR1, DR3, DR4, DR5, and DR6. These DR are activated by their respective ligands that also form a family of related molecules. The DRs initiate signaling by recruiting one of two platform adaptor molecules: FADD, that generally mediates apoptosis and/or TRADD, that engages both apoptotic and non-apoptotic signaling pathways. These adaptors in turn recruit distinct signaling complexes that mediates the downstream signaling events. This representation is focused on the signaling pathways downstream of DRs that directly promotes apoptosis, and describes pathways initiated by TNFR1 as the prototype of TRADD-mediated DR signaling (TNFR1, DR3, DR6) and Fas-activated pathways as the prototype of FADD-mediated DR signaling (FAS/CD-95, DR4, DR5).

Causal relations, from stimulus to outcome:
TNF (Tumor necrosis factor) up-regulates the activity of TNFRSF1A by binding.
  Evidence (PMID 17151142; Homo sapiens): TNF-α has two distinct plasma membrane receptors known as p55 and p75. These data indicate that myogenic activation of p38 requires TNF-alpha receptor-mediated signaling
  Evidence (PMID 14732063; Homo sapiens): Tumour necrosis factor (TNF) exerts two main effects: a beneficial one as an anti-infection, anti-tumour cytokine, and a detrimental one in the systemic inflammatory response syndrome (SIRS). Two receptors (TNF-R) mediate these effects. two distinct types of TNF-Rs have been identified and molecularly cloned: TNF-R55 (also referred to as TNFR1, p55 or CD120a) and TNF-R75 (also called TNFR2, p75 or CD120b)
  Evidence (PMID 21133840; Homo sapiens): TNF alpha and IFN gamma exhibit a cross-talk at the level of TNFR1 to induce activation of macrophages
  Evidence (PMID 23070005; Homo sapiens): For TNFR1, the cytokine TNFα binds to the receptor and triggers its trimerization, which leads to the assembly of the receptor complex and initiation of signaling.
  Evidence (PMID 10634209; Homo sapiens): TNF-induced apoptosis is mediated primarily through the activation of type I receptors
  Evidence (PMID 11502070; Homo sapiens): Binding of tnf to the extracellular domain of tnfrsf1a leads to homotrimerization.

FASLG (Tumor necrosis factor ligand superfamily member 6) up-regulates the activity of FAS by binding.
  Evidence (PMID 14965271; Homo sapiens): Fas (CD95) is activated by its natural ligand FasL
  Evidence (PMID 9228058; Homo sapiens, HEK-293 cell, kidney): The death-inducing receptor fas is activated when cross-linked by the type ii membrane protein faslg (fasl)

TNFRSF1A (Tumor necrosis factor receptor superfamily member 1A) up-regulates the activity of TRADD by binding.
  Evidence (PMID 11502070; Homo sapiens): The death domain of tnfrsf1a provides a novel molecular interface that interacts specifically with the death domain of tradd.
  Evidence (PMID 7758105; Homo sapiens, HEK-293 cell): We have identified a novel 34 kda protein, designated tradd, that specifically interacts with an intracellular domain of tnfr1 tradd interacts with the death domain of tnfrsf1a to initiate distinct signaling cascades for two of the most important biological activities of tnf, nf-kb activation and programmed cell death tradd, a novel protein that specifically interacts with the death domain of tnfr1 and activates signaling pathways for both of these activities when overexpressed.
  Evidence (PMID 21232017; Mus musculus, MEF cell, macrophage): TRADD and RIP1 contain a C‐terminal death domain which mediates binding to the death domain of TNFR1. Upon association with ligated TNFR1, TRADD further recruits the adapter protein TRAF2 via its N‐terminal TRAF‐binding domain

FAS (Tumor necrosis factor receptor superfamily member 6) up-regulates the activity of FAS by binding.
  Evidence (PMID 14585074; Homo sapiens): The fas receptor, upon binding to the fasl, trimerizes
  Evidence (PMID 19305384; Homo sapiens, B-lymphocyte): Fas/FasL, TRAIL/DR4, TRAIL/DR5 and TNF-alpha/TNFR1 are ligand/receptor pairs of the tumor necrosis factor/nerve growth factor family, which are able to induce apoptosis by trimerization of the receptor by its corresponding ligand.

FAS up-regulates the activity of RIPK1 by binding.
  Evidence (PMID 7538908; Mus musculus, NIH-3T3 cell): Fas associates with rip. Rip is a novel form of apoptosis-inducing protein

FAS up-regulates the activity of FADD by binding.
  Evidence (PMID 21959933; Homo sapiens): Aggregation-induced conformational changes in fas lead to the formation of the death-inducing signalling complex (disc) which involves recruitment of the adaptor protein fadd/mort1 through a homotypic interaction of death domains, present in both the intracellular region of fas and the c-terminus of fadd.

FADD (FAS-associated death domain protein) up-regulates the activity of RIPK1 by binding.
  Evidence (PMID 21525013; Homo sapiens): Rip1 is required for the formation of a rip1/fadd/caspase-8 complex that drives caspase-8 activation, cleavage of bid into tbid, mitochondrial outer membrane permeabilization, full activation of caspase-3 and caspase-dependent apoptosis. Tweak induces assembly of a death-signaling complex containing rip1, fadd, and caspase-8
  Evidence (PMID 22890322; Homo sapiens): Rip1 is required for the formation of a rip1/fadd/caspase-8 complex that drives caspase-8 activation, cleavage of bid into tbid, mitochondrial outer membrane permeabilization, full activation of caspase-3 and caspase-dependent apoptosis. Tweak induces assembly of a death-signaling complex containing rip1, fadd, and caspase-8

FADD up-regulates the activity of CASP8 by binding.
  Evidence (PMID 11717445; Homo sapiens): Fadd recruits caspase-8 through homotypic interactions of death-effector domains (deds), leading to caspase-8 activation and apoptosis. In turn, fadd recruits the zymogen form of the apoptosis-initiating protease caspase-8, through homophilic interaction of death effector domains.

RIPK1 (Receptor-interacting serine/threonine-protein kinase 1) up-regulates the activity of FAS by binding.
  Evidence (PMID 18545270; Homo sapiens): The death domain of the rip1 kinase binds to death receptors such as fas that is required for caspase 8 activation and apoptosis

RIPK1 up-regulates the activity of RIPK1 by phosphorylation at Ser161 (IADLGLAsFKMWSKL), Ser20 (KSSDFLEsAELDSGG), Ser14 (LNVIKMKsSDFLESA), Ser15 (NVIKMKSsDFLESAE), Ser166 (LASFKMWsKLNNEEH).
  Evidence (PMID 18408713; in vitro): These data suggest that Ser14/15, Ser20, Ser161 and Ser166 represent autophosphorylation sites in vitro, detected in the RIP1 kinase assay (Fig. 1)

RIPK1 up-regulates the activity of CASP8 by binding.
  Evidence (PMID 12887920; Homo sapiens): Tradd and rip1 associate with fadd and caspase-8, forming a cytoplasmic complex
  Evidence (PMID 21525013; Homo sapiens): Degradation of ciaps triggers the release of receptor interacting protein kinase (ripk1) from tnf receptor i (tnfr1) to form a caspase-8 activating complex

TRADD (Tumor necrosis factor receptor type 1-associated DEATH domain protein) up-regulates the activity of FADD by binding.
  Evidence (PMID 8565075; Homo sapiens, HEK-293 cell): The strong interaction between tradd and fadd occurs via their death domains.
  Evidence (PMID 18545270; Homo sapiens): Tradd recruits fadd

TRADD up-regulates the activity of RIPK1 by binding.
  Evidence (PMID 8612133; Homo sapiens): We show that tradd interacts strongly with rip;rip is a serinethreonine kinase that is recruited by tradd to tnfr1 in a tnf-dependent process.

TRADD up-regulates the activity of CASP8 by binding.
  Evidence (PMID 14585074; Homo sapiens): Tradd recruits caspase-8

CASP8 (Caspase-8) down-regulates the activity of RIPK1 by cleavage at Asp324 (RMQSLQLdCVAVPSS).
  Evidence (PMID 10521396; Homo sapiens, HEK-293 cell, MCF-7 cell, HeLa cell): These results suggested that the aspartic acid at position 324 is the cleavage site of ripk1. In this study we found that receptor-interacting protein (ripk1) is cleaved by casp8 when cells undergo tnf-induced apoptosis. The cleavage of ripk1 abolished its nf-kb inducing ability.

CASP8 up-regulates the activity of CASP3 by cleavage.
  Evidence (PMID 21295084; Homo sapiens): Triggering of the DISC leads to caspase-8 activation. Active caspase-8 cleaves caspase-3 which, in type I cells, leads to cell death induction.
  Evidence (PMID 16964285; Homo sapiens, HEK-293 cell): Casp8 induces apoptosis by directly activating casp3.
  Evidence (PMID 10988287; Mus musculus, MEF cell): The temporal pattern of caspase-8 cleavage is consistent with the possibility that it may function upstream of caspase-3 during p53-dependent apoptosis.

CASP8 up-regulates the activity of CYCS (indirect).
  Evidence (PMID 10364179; Homo sapiens, JURKAT cell; Translocation from Mitochondria to Cytosol): Caspase-8 triggered rapid cytochrome c release from mitochondria. The effect was indirect.

CASP8 up-regulates the activity of BID by cleavage at Asp60 (GYDELQTdGNRSSHS).
  Evidence (PMID 9727492; Homo sapiens, MCF-7 cell): Caspase-8 cleaves bid at aspartic acid residue 60 (asp60) cleavage of bid by casp8 releases its potent proapoptotic activity

CASP8 up-regulates Apoptosis (phenotype) (indirect).
  Evidence (PMID 14585074; Homo sapiens): Downstream of caspase-8 activation, apoptosis induction takes place

CASP8 up-regulates the activity of CASP9 (indirect).
  Evidence (PMID 10988287; in vitro): One indirect means through which caspase-8 might regulate caspase-9 activation is through a bcl-2-regulated pathway.

CASP3 (Caspase-3) up-regulates Apoptosis (phenotype) (indirect).
  Evidence (PMID 14585074; Homo sapiens): Caspase-3 is responsible for apoptosis execution

CASP3 up-regulates the activity of CASP9 by cleavage at Asp330 (LRTFDQLdAISSLPT).
  Evidence (PMID 15657060; Homo sapiens, U-937 cell): In turn, casp3 directs feedback cleavage of casp9 at asp-330 to generate p37 and p10 subunits.
  Evidence (PMID 14585074; Homo sapiens): Active caspase-3 itself is able to process its upstream , caspase-8 and caspase-9, establishing a self-amplifying loop of caspase activation

CASP3 down-regulates the activity of PARP1 by cleavage.
  Evidence (PMID 11907276; Mus musculus, L-929 cell): Caspase-3 cleaves parp-1. During cd95-mediated apoptosis proteolytic inactivation of parp-1 by caspases prevents atp depletion and thereby ensures the execution of the apoptotic process

CASP9 (Caspase-9) up-regulates the activity of CASP3 by cleavage.
  Evidence (PMID 9390557; Homo sapiens, HeLa cell): Activated caspase-9 in turn cleaves and activates caspase-3. Mutation of the active site of caspase-9 attenuated the activation of caspase-3 and cellular apoptotic response in vivo, indicating that caspase-9 is the most upstream member of the apoptotic protease cascade.
  Evidence (PMID 15657060; Homo sapiens): Following autoprocessing in the apoptosome, caspase-9 cleaves and activates caspase-3.

BID (BH3-interacting domain death agonist) up-regulates the activity of CYCS (indirect).
  Evidence (PMID 9727492; Homo sapiens; Translocation from Mitochondria to Cytosol): TBID induces first the clustering of mitochondria around the nuclei and release of cytochrome c.

BID up-regulates BAX by binding.
  Evidence (PMID 10629050; Homo sapiens): Bid, a bh3-domain-only protein which interacts with bax, was able to trigger a conformational change in bax.
  Evidence (PMID 12242151; Homo sapiens): We find short peptides representing the alpha-helical bh3 domains of bid or bim are capable of inducing oligomerization of bak and bax to release cytochrome cthe first alfa helix of bax plays a necessary role in its ligand-induced activation by the bh3-only proteins bid and puma
  Evidence (PMID 17289999; Homo sapiens): We find short peptides representing the alpha-helical bh3 domains of bid or bim are capable of inducing oligomerization of bak and bax to release cytochrome cthe first alfa helix of bax plays a necessary role in its ligand-induced activation by the bh3-only proteins bid and puma
  Evidence (PMID 15574335; Homo sapiens): We find short peptides representing the alpha-helical bh3 domains of bid or bim are capable of inducing oligomerization of bak and bax to release cytochrome cthe first alfa helix of bax plays a necessary role in its ligand-induced activation by the bh3-only proteins bid and puma

CYCS (Cytochrome c) up-regulates the activity of CASP9 by binding.
  Evidence (PMID 9390557; Homo sapiens, HeLa cell): Caspase-9 and apaf-1 bind to each other via their respective nh2-terminal ced-3 homologous domains in the presence of cytochrome c and datp, an event that leads to caspase-9 activation.

CYCS up-regulates the activity of APAF1 by binding.
  Evidence (PMID 15907471; Homo sapiens): Cytochrome c (Cyt c) is then released from the intermembrane space of the mitochondrion into the cytosol, where it binds to apoptotic protease-activating factor 1 (Apaf-1) in the presence of ATP/dATP to form the apoptosome.
  Evidence (PMID 9267021; Homo sapiens; Cytochrome C released from mitochondria): Once released from mitochondria, cytochrome c binds to Apaf-1, which may trigger the activation of caspase-3 in the presence of dATP.
  Evidence (PMID 15829969; Homo sapiens): During apoptosis, Apaf-1 binds to cytochrome c and in the presence of ATP/dATP forms an apoptosome, leading to the recruitment and activation of the initiator caspase, caspase-9.
  Evidence (PMID 16977332; Homo sapiens): Apaf-1 exists in an inactive conformation in cells and is activated through binding to cytochrome c and dATP.

APAF1 (Apoptotic protease-activating factor 1) up-regulates the activity of CASP9 by binding.
  Evidence (PMID 15829969; Homo sapiens): During apoptosis, Apaf-1 binds to cytochrome c and in the presence of ATP/dATP forms an apoptosome, leading to the recruitment and activation of the initiator caspase, caspase-9 .
  Evidence (PMID 9390557; Homo sapiens, HeLa cell): Caspase-9 and Apaf-1 bind to each other via their respective NH2-terminal CED-3 homologous domains in the presence of cytochrome c and dATP, an event that leads to caspase-9 activation.

APAF1 up-regulates CASP9 by binding.
  Evidence (PMID 9390557; Homo sapiens): During apoptosis, apaf-1 binds to cytochrome c and in the presence of atp/datp forms an apoptosome, leading to the recruitment and activation of the initiator caspase, caspase-9 .in particular, caspase-9 is recruited and activated by apaf-1 .casp9 and apaf-1 bind to each other via their respective nh2-terminal ced-3 homologous domains in the presence of cycs and datp, an event that leads to casp9 activation.

PARP1 (Poly [ADP-ribose] polymerase 1) down-regulates Apoptosis (phenotype) (indirect).
  Evidence (PMID 11907276; Mus musculus): Caspase-3 cleaves parp-1. During cd95-mediated apoptosis proteolytic inactivation of parp-1 by caspases prevents atp depletion and thereby ensures the execution of the apoptotic process

BAX (Apoptosis regulator BAX) up-regulates Apoptosis (phenotype) (indirect).
  Evidence (PMID 23567751; Homo sapiens): The mitochondrial pathway of apoptosis proceeds when the outer mitochondrial membrane (OMM) is compromised by the pro-apoptotic BCL-2 family members, BAK and BAX. Once activated, BAK and BAX form proteolipid pores in the OMM leading to mitochondrial outer membrane permeabilization (MOMP), and the release of inner membrane space proteins, such as cytochrome c, which promotes caspase activation.

BAX up-regulates CYCS (indirect).
  Evidence (PMID 18097445; Homo sapiens): This process of mitochondrial outer membrane permeabilization (momp) results in the release of cycs.it is commonly thought that bax and bak form pores in membranes

BAX up-regulates CYCS by relocalization.
  Evidence (PMID 10629050; Homo sapiens; Translocation from Mitochondria to Cytosol): The integration of bax oligomers in the outer mitochondrial membrane is followed by cytochrome crelease

BAX up-regulates the activity of BAX by binding.
  Evidence (PMID 10629050; Homo sapiens; Following Bid-induced conformational change): Following bid-induced conformational change, bax oligomerizes and inserts tightly within the outer mitochondrial membrane. The integration of bax in the outer mitochondrial membrane is followed by cytochrome crelease

BAX up-regulates DIABLO by relocalization.
  Evidence (PMID 14585074; Homo sapiens; Translocation from Mitochondria to Cytosol): Bax and/or bak-mediated release of pro-apoptotic mediators including smac/diablo and omi

BAX up-regulates DIABLO (indirect).
  Evidence (PMID 21210296; Homo sapiens): Permeabilization of the outer mitochondrial membrane allows the leakage of at least five apoptotic mediators from the mitochondrial intermembrane space, such as cyt c,(diablo/diablo), htra2/omi, apoptosis-inducing factors (aif), and endonuclease g. Such modifications result in their activation and translocation to outer mitochondrial membrane (omm) which helps it to interact with multidomain pro-apototic members, bax/baklike proteins, leading to their oligomerization and formation of pore.

BAX down-regulates the activity of BCL2 by binding.
  Evidence (PMID 8358790): Bax shows extensive amino acid homology with Bcl-2 and forms homodimers and heterodimers with Bcl-2 in vivo. When Bax predominates, programed cell death is accelerated, and the death repressor activity of Bcl-2 is countered.

BCL2 (Apoptosis regulator Bcl-2) down-regulates Apoptosis (phenotype) (indirect).
  Evidence (PMID 1286168; Homo sapiens): Bcl-2 functions to inhibit apoptosis in a variety of in vitro and in vivo experiments, suggesting interference with a central mechanism of apoptosis

BCL2 down-regulates the activity of CYCS (indirect).
  Evidence (PMID 12624108; Homo sapiens, HeLa cell): Bcl-2 blocked the release of mitochondrial cytochrome c

BCL2 down-regulates the activity of BAX by binding.
  Evidence (PMID 8183370; Homo sapiens, B-lymphocyte, lymphoma cell): Bcl-2 has the unique oncogenic role of extending cell survival by inhibiting a variety of apoptotic deaths. Bcl-2 exerts its action through heterodimerization with bax.

BCL2 down-regulates DIABLO (indirect).
  Evidence (PMID 14585074; Homo sapiens): Bcl- confers protection to apoptosis by interference with bax/bak-mediated release of the pro-apoptotic mitochodrial factors smac/diablo and htra2/omi

DIABLO (Diablo IAP-binding mitochondrial protein) up-regulates CASP9 (indirect).
  Evidence (PMID 10929711; Homo sapiens): Smac promotes caspase-9 activation by binding to inhibitor of apoptosis proteins, iaps, and removing their inhibitory activity.

DIABLO down-regulates the quantity of XIAP by binding.
  Evidence (PMID 14523016; Homo sapiens, HEK-293 cell, HeLa cell): Smac3, a novel Smac/DIABLO splicing variant, accelerates XIAP auto-ubiquitination and destruction

DIABLO down-regulates the activity of XIAP by binding.
  Evidence (PMID 10929711; Homo sapiens, HeLa cell): Smac promotes caspase-9 activation by binding to inhibitor of apoptosis proteins, iaps, and removing their inhibitory activity.
  Evidence (PMID 11583623; Homo sapiens, HEK-293 cell, HeLa cell; Smac/DIABLO released from mitochondria): Smac/diablo, an inhibitor of xiap, is released from mitochondria upon receiving apoptotic stimuli and binds to the bir2 and bir3 domains of xiap, thereby inhibiting its caspase-inhibitory activity

DIABLO down-regulates XIAP by binding.
  Evidence (PMID 10929711; Homo sapiens): Smac promotes caspase-9 activation by binding to inhibitor of apoptosis proteins, iaps, and removing their inhibitory activity.

XIAP (E3 ubiquitin-protein ligase XIAP) destabilizes CASP9 by binding.
  Evidence (PMID 9545235; Homo sapiens, HEK-293 cell): IAPs block apoptotic events induced by caspase-8 and cytochrome c by direct inhibition of distinct caspasesThese findings demonstrate that IAPs can suppress different apoptotic pathways by inhibiting distinct caspases and identify pro-caspase-9 as a new target for IAP-mediated inhibition of apoptosis
  Evidence (PMID 11242052; Homo sapiens): A conserved XIAP-interaction motif in caspase-9 and Smac/DIABLO regulates caspase activity and apoptosis
  Evidence (PMID 12620238; in vitro): This paper reports the crystal structure of caspase-9 in an inhibitory complex with the third baculoviral iap repeat (bir3) of xiap at 2.4 a resolution. X-linked inhibitor-of-apoptosis protein (xiap) interacts with caspase-9 and inhibits its activity.

XIAP down-regulates the activity of CASP3 by binding.
  Evidence (PMID 11583623; Homo sapiens): Xiap is an endogenous inhibitor of caspase-3
  Evidence (PMID 10548111; Homo sapiens): The linker region located adjacent to the bir2 domain also participates in the binding of xiap to the effector caspases (-3 and -7).

XIAP destabilizes CASP3 by ubiquitination.
  Evidence (PMID 11447297; Homo sapiens): Xiap promotes the degradation of active-form caspase-3, but not procaspase-3, in living cells. Both the association of XIAP with caspase-3 and the RING finger domain of XIAP were essential for ubiquitination. XIAP promotes the degradation of caspase-3, which enhances its anti-apoptotic effect.

XIAP destabilizes DIABLO by ubiquitination.
  Evidence (PMID 15749826; in vitro): Xiap functions as ubiquitin ligase toward smac to inhibit apoptosis.

Genes: APAF1, BAX, BCL2, BID, CASP3, CASP8, CASP9, CYCS, DIABLO, FADD, FAS, FASLG, PARP1, RIPK1, TNF, TNFRSF1A, TRADD, XIAP